HIST3H3: innate immunity interactions
Curated in InnateDB. Organism: Homo sapiens.

BIRC3 physically interacts with HIST3H3 (physical interaction; BIRC3 dna). chromatin immunoprecipitation assays, epithelial cell, prostate cancer cell line, PMID 15494311; cross-linking study, PMID 15494311
BRD7 interacts with HIST3H3 (physical association). pull down, PMID 12489984
CCND1 physically interacts with HIST3H3 (physical interaction; CCND1 dna). chromatin immunoprecipitation assays, epithelial cell, breast adenocarcinoma cell line, PMID 15808510
IL8 physically interacts with HIST3H3 (physical interaction; IL8 dna). chromatin immunoprecipitation assays, epithelial cell, prostate cancer cell line, PMID 15494311; cross-linking study, PMID 15494311
KLK3 interacts with HIST3H3 (physical association; KLK3 dna). chromatin immunoprecipitation assay, epithelial cell, prostate cancer cell line, PMID 17707232
NFKBIA interacts with HIST3H3 (physical association; NFKBIA dna). chromatin immunoprecipitation assay, epithelial cell, colorectal cancer cell line, PMID 20378831